PAK2 (p21 (RAC1) activated kinase 2)
Oryctolagus cuniculus, PhosphoSitePlus kinase-substrate dataset

Notation: residue and position, then seven residues on each side, with modifiable residues in lower case

Substrates (2):
- MYLK (myosin light chain kinase): S991 VRAIGRLsSMAMISG (in vitro, human kinase); S439 MKSRRPKsSLPPVLG (in vitro, human kinase)
- PAK2 (p21 (RAC1) activated kinase 2): S192 PRPDHTKsIYTRsVI (in vitro); S20 APPVRMssTIFSTGG (in vitro); T402 PEQSKRStMVGTPYW in Pkinase (in vitro); S55 KPRNKIIsIFSGTEK (in vitro); S19 PAPPVRMssTIFSTG (in vitro); S141 TVKQKYLsFTPPEKD (in vitro); S165 NTKVSETsAVVTEED (in vitro); S197 TKsIYTRsVIDPIPA (in vitro)
